Regulon: MdcY regulon
Species: Magnetospirillum magnetotacticum MS-1
Database: RegPrecise 3
Biological process: Malonate metabolism
Regulator family: GntR/Others
Regulator locus tag: Magn03010729
Regulog: MdcY - Rhodospirillales
Regulator type: Transcription factor
Size: 4 genes in 2 operons
Method: comparative genomics reconstruction; positions are relative to the first gene's start codon

Regulated operons:
- mdcY. Sites: TTGTATACGT at -106 (score 4.1); ATGTATACTC at -40 (score 3.9). Genes: mdcY (Magn03010729): Transcriptional regulator of malonate metabolism, GntR family.
- matB-amb2561-fadB. Site: TTGGATACAA at -80 (score 4.4). Genes: matB (Magn03010728): Malonyl-CoA synthase; amb2561 (Magn03010727): Enoyl-CoA hydratase (EC 4.2.1.17); fadB (Magn03010726): Dehydrogenase with different specificities.
